NAD phosphorylation and transhydrogenation
Source: HumanCyc, through Pathway Commons. Organism: Homo sapiens.
Genes (2): NADK, NNT
Small molecules (7): ADP(3-); ATP(4-); NAD(1-); NADH(2-); NADP(3-); NADPH(4-); hydron
These relations were computed from reaction records, so a cited paper may support only one of the underlying steps.

Binary relations derived from the pathway's reactions:
NADK catalyses a step that precedes the step catalysed by NNT [PMID 10673423, 11594753].
NNT catalyses a step that precedes the step catalysed by NADK [PMID 10673423, 11594753].
Each of ATP(4-), NAD(1-) is consumed under control of NADK [PMID 11594753].
Each of NADH(2-), NADP(3-) is consumed under control of NNT [PMID 10673423].
ATP(4-) is used to produce hydron [PMID 23212377, 24847004]; ADP(3-) [PMID 7401925, 10864948, 11594753, 17662945, 23212377, 24847004]; NADP(3-) [PMID 11594753, 23212377, 24847004].
NAD(1-) is used to produce hydron [PMID 23212377, 24847004]; ADP(3-) [PMID 11594753, 23212377, 24847004]; NADP(3-) [PMID 2005110, 8616157, 10673423, 11594753, 23212377, 24847004 and 2 more].
Each of NADH(2-), NADP(3-) is used to produce NAD(1-), NADPH(4-).
NADK controls production of ADP(3-), NADP(3-), hydron [PMID 11594753].
NNT controls production of NAD(1-), NADPH(4-) [PMID 10673423].
ATP(4-) reacts with NAD(1-) [PMID 11594753, 23212377, 24847004].
NADH(2-) reacts with NADP(3-).
NNT controls transport of the chemical hydron [PMID 2005110, 8616157, 10673423, 31462775, 34155914].